Lipoprotein biosynthesis (diacylglyceryl transfer) in Prochlorococcus marinus (strain NATL2A)

Class: Protein modification

Member: Phosphatidylglycerol--prolipoprotein diacylglyceryl transferase, gene lgt (PMN2A_1792), UniProt Q46LZ1, EC 2.5.1.145
  L-cysteinyl-[prolipoprotein] + a 1,2-diacyl-sn-glycero-3-phospho-(1'-sn-glycerol) = an S-1,2-diacyl-sn-glyceryl-L-cysteinyl-[prolipoprotein] + sn-glycerol 1-phosphate + H(+) [RHEA:56712]
  Location: Cell inner membrane; Multi-pass membrane protein
  Evidence for the pathway: by sequence model
